2,2',3',4,4',5-hexachlorobiphenyl (part 5 of 17)
Mus musculus, Comparative Toxicogenomics Database, MeSH C029790

- [2,4,4'-trichlorobiphenyl co-treated with 2,5,2',5'-tetrachlorobiphenyl co-treated with 2,4,5,2',5'-pentachlorobiphenyl co-treated with 2,2',3',4,4',5-hexachlorobiphenyl co-treated with 2,4,5,2',4',5'-hexachlorobiphenyl co-treated with PCB 180] results in decreased expression of DEFB41 mRNA (PMID 25510870)
- [2,4,4'-trichlorobiphenyl co-treated with 2,5,2',5'-tetrachlorobiphenyl co-treated with 2,4,5,2',5'-pentachlorobiphenyl co-treated with 2,2',3',4,4',5-hexachlorobiphenyl co-treated with 2,4,5,2',4',5'-hexachlorobiphenyl co-treated with PCB 180] results in increased expression of DEPDC1A mRNA (PMID 25510870)
- [2,4,4'-trichlorobiphenyl co-treated with 2,5,2',5'-tetrachlorobiphenyl co-treated with 2,4,5,2',5'-pentachlorobiphenyl co-treated with 2,2',3',4,4',5-hexachlorobiphenyl co-treated with 2,4,5,2',4',5'-hexachlorobiphenyl co-treated with PCB 180] results in decreased expression of DEUP1 mRNA (PMID 25510870)
- [2,4,4'-trichlorobiphenyl co-treated with 2,5,2',5'-tetrachlorobiphenyl co-treated with 2,4,5,2',5'-pentachlorobiphenyl co-treated with 2,2',3',4,4',5-hexachlorobiphenyl co-treated with 2,4,5,2',4',5'-hexachlorobiphenyl co-treated with PCB 180] results in decreased expression of DGKG mRNA (PMID 25510870)
- [2,4,4'-trichlorobiphenyl co-treated with 2,5,2',5'-tetrachlorobiphenyl co-treated with 2,4,5,2',5'-pentachlorobiphenyl co-treated with 2,2',3',4,4',5-hexachlorobiphenyl co-treated with 2,4,5,2',4',5'-hexachlorobiphenyl co-treated with PCB 180] results in decreased expression of DIP2B mRNA (PMID 25510870)
- [2,4,4'-trichlorobiphenyl co-treated with 2,5,2',5'-tetrachlorobiphenyl co-treated with 2,4,5,2',5'-pentachlorobiphenyl co-treated with 2,2',3',4,4',5-hexachlorobiphenyl co-treated with 2,4,5,2',4',5'-hexachlorobiphenyl co-treated with PCB 180] results in decreased expression of DIRAS2 mRNA (PMID 25510870)
- [2,4,4'-trichlorobiphenyl co-treated with 2,5,2',5'-tetrachlorobiphenyl co-treated with 2,4,5,2',5'-pentachlorobiphenyl co-treated with 2,2',3',4,4',5-hexachlorobiphenyl co-treated with 2,4,5,2',4',5'-hexachlorobiphenyl co-treated with PCB 180] results in increased expression of DISC1 mRNA (PMID 25510870)
- [2,4,4'-trichlorobiphenyl co-treated with 2,5,2',5'-tetrachlorobiphenyl co-treated with 2,4,5,2',5'-pentachlorobiphenyl co-treated with 2,2',3',4,4',5-hexachlorobiphenyl co-treated with 2,4,5,2',4',5'-hexachlorobiphenyl co-treated with PCB 180] results in decreased expression of DISP2 mRNA (PMID 25510870)
- [2,4,4'-trichlorobiphenyl co-treated with 2,5,2',5'-tetrachlorobiphenyl co-treated with 2,4,5,2',5'-pentachlorobiphenyl co-treated with 2,2',3',4,4',5-hexachlorobiphenyl co-treated with 2,4,5,2',4',5'-hexachlorobiphenyl co-treated with PCB 180] results in decreased expression of DKK4 mRNA (PMID 25510870)
- [2,4,4'-trichlorobiphenyl co-treated with 2,5,2',5'-tetrachlorobiphenyl co-treated with 2,4,5,2',5'-pentachlorobiphenyl co-treated with 2,2',3',4,4',5-hexachlorobiphenyl co-treated with 2,4,5,2',4',5'-hexachlorobiphenyl co-treated with PCB 180] results in increased expression of DLEU2 mRNA (PMID 25510870)
- [2,4,4'-trichlorobiphenyl co-treated with 2,5,2',5'-tetrachlorobiphenyl co-treated with 2,4,5,2',5'-pentachlorobiphenyl co-treated with 2,2',3',4,4',5-hexachlorobiphenyl co-treated with 2,4,5,2',4',5'-hexachlorobiphenyl co-treated with PCB 180] results in decreased expression of DLEU7 mRNA (PMID 25510870)
- [2,4,4'-trichlorobiphenyl co-treated with 2,5,2',5'-tetrachlorobiphenyl co-treated with 2,4,5,2',5'-pentachlorobiphenyl co-treated with 2,2',3',4,4',5-hexachlorobiphenyl co-treated with 2,4,5,2',4',5'-hexachlorobiphenyl co-treated with PCB 180] results in decreased expression of DLG2 mRNA (PMID 25510870)
- [2,4,4'-trichlorobiphenyl co-treated with 2,5,2',5'-tetrachlorobiphenyl co-treated with 2,4,5,2',5'-pentachlorobiphenyl co-treated with 2,2',3',4,4',5-hexachlorobiphenyl co-treated with 2,4,5,2',4',5'-hexachlorobiphenyl co-treated with PCB 180] results in increased expression of DLGAP5 mRNA (PMID 25510870)
- [2,4,4'-trichlorobiphenyl co-treated with 2,5,2',5'-tetrachlorobiphenyl co-treated with 2,4,5,2',5'-pentachlorobiphenyl co-treated with 2,2',3',4,4',5-hexachlorobiphenyl co-treated with 2,4,5,2',4',5'-hexachlorobiphenyl co-treated with PCB 180] results in decreased expression of DMD mRNA (PMID 25510870)
- [2,4,4'-trichlorobiphenyl co-treated with 2,5,2',5'-tetrachlorobiphenyl co-treated with 2,4,5,2',5'-pentachlorobiphenyl co-treated with 2,2',3',4,4',5-hexachlorobiphenyl co-treated with 2,4,5,2',4',5'-hexachlorobiphenyl co-treated with PCB 180] results in decreased expression of DMRTC1B mRNA (PMID 25510870)
- [2,4,4'-trichlorobiphenyl co-treated with 2,5,2',5'-tetrachlorobiphenyl co-treated with 2,4,5,2',5'-pentachlorobiphenyl co-treated with 2,2',3',4,4',5-hexachlorobiphenyl co-treated with 2,4,5,2',4',5'-hexachlorobiphenyl co-treated with PCB 180] results in decreased expression of DNAH8 mRNA (PMID 25510870)
- [2,4,4'-trichlorobiphenyl co-treated with 2,5,2',5'-tetrachlorobiphenyl co-treated with 2,4,5,2',5'-pentachlorobiphenyl co-treated with 2,2',3',4,4',5-hexachlorobiphenyl co-treated with 2,4,5,2',4',5'-hexachlorobiphenyl co-treated with PCB 180] results in decreased expression of DNAJC27 mRNA (PMID 25510870)
- [2,4,4'-trichlorobiphenyl co-treated with 2,5,2',5'-tetrachlorobiphenyl co-treated with 2,4,5,2',5'-pentachlorobiphenyl co-treated with 2,2',3',4,4',5-hexachlorobiphenyl co-treated with 2,4,5,2',4',5'-hexachlorobiphenyl co-treated with PCB 180] results in decreased expression of DNAJC6 mRNA (PMID 25510870)
- [2,4,4'-trichlorobiphenyl co-treated with 2,5,2',5'-tetrachlorobiphenyl co-treated with 2,4,5,2',5'-pentachlorobiphenyl co-treated with 2,2',3',4,4',5-hexachlorobiphenyl co-treated with 2,4,5,2',4',5'-hexachlorobiphenyl co-treated with PCB 180] results in decreased expression of DNASE2B mRNA (PMID 25510870)
- [2,4,4'-trichlorobiphenyl co-treated with 2,5,2',5'-tetrachlorobiphenyl co-treated with 2,4,5,2',5'-pentachlorobiphenyl co-treated with 2,2',3',4,4',5-hexachlorobiphenyl co-treated with 2,4,5,2',4',5'-hexachlorobiphenyl co-treated with PCB 180] results in increased expression of DNMT3B mRNA (PMID 25510870)
- [2,4,4'-trichlorobiphenyl co-treated with 2,5,2',5'-tetrachlorobiphenyl co-treated with 2,4,5,2',5'-pentachlorobiphenyl co-treated with 2,2',3',4,4',5-hexachlorobiphenyl co-treated with 2,4,5,2',4',5'-hexachlorobiphenyl co-treated with PCB 180] results in decreased expression of DNMT3L mRNA (PMID 25510870)
- [2,4,4'-trichlorobiphenyl co-treated with 2,5,2',5'-tetrachlorobiphenyl co-treated with 2,4,5,2',5'-pentachlorobiphenyl co-treated with 2,2',3',4,4',5-hexachlorobiphenyl co-treated with 2,4,5,2',4',5'-hexachlorobiphenyl co-treated with PCB 180] results in increased expression of DOCK11 mRNA (PMID 25510870)
- [2,4,4'-trichlorobiphenyl co-treated with 2,5,2',5'-tetrachlorobiphenyl co-treated with 2,4,5,2',5'-pentachlorobiphenyl co-treated with 2,2',3',4,4',5-hexachlorobiphenyl co-treated with 2,4,5,2',4',5'-hexachlorobiphenyl co-treated with PCB 180] results in increased expression of DOCK7 mRNA (PMID 25510870)
- [2,4,4'-trichlorobiphenyl co-treated with 2,5,2',5'-tetrachlorobiphenyl co-treated with 2,4,5,2',5'-pentachlorobiphenyl co-treated with 2,2',3',4,4',5-hexachlorobiphenyl co-treated with 2,4,5,2',4',5'-hexachlorobiphenyl co-treated with PCB 180] results in decreased expression of DOK3 mRNA (PMID 25510870)
- [2,4,4'-trichlorobiphenyl co-treated with 2,5,2',5'-tetrachlorobiphenyl co-treated with 2,4,5,2',5'-pentachlorobiphenyl co-treated with 2,2',3',4,4',5-hexachlorobiphenyl co-treated with 2,4,5,2',4',5'-hexachlorobiphenyl co-treated with PCB 180] results in decreased expression of DOK6 mRNA (PMID 25510870)
- [2,4,4'-trichlorobiphenyl co-treated with 2,5,2',5'-tetrachlorobiphenyl co-treated with 2,4,5,2',5'-pentachlorobiphenyl co-treated with 2,2',3',4,4',5-hexachlorobiphenyl co-treated with 2,4,5,2',4',5'-hexachlorobiphenyl co-treated with PCB 180] results in increased expression of DPH5 mRNA (PMID 25510870)
- [2,4,4'-trichlorobiphenyl co-treated with 2,5,2',5'-tetrachlorobiphenyl co-treated with 2,4,5,2',5'-pentachlorobiphenyl co-treated with 2,2',3',4,4',5-hexachlorobiphenyl co-treated with 2,4,5,2',4',5'-hexachlorobiphenyl co-treated with PCB 180] results in decreased expression of DPP10 mRNA (PMID 25510870)
- [2,4,4'-trichlorobiphenyl co-treated with 2,5,2',5'-tetrachlorobiphenyl co-treated with 2,4,5,2',5'-pentachlorobiphenyl co-treated with 2,2',3',4,4',5-hexachlorobiphenyl co-treated with 2,4,5,2',4',5'-hexachlorobiphenyl co-treated with PCB 180] results in decreased expression of DPPA1 mRNA (PMID 25510870)
- [2,4,4'-trichlorobiphenyl co-treated with 2,5,2',5'-tetrachlorobiphenyl co-treated with 2,4,5,2',5'-pentachlorobiphenyl co-treated with 2,2',3',4,4',5-hexachlorobiphenyl co-treated with 2,4,5,2',4',5'-hexachlorobiphenyl co-treated with PCB 180] results in increased expression of DRAXIN mRNA (PMID 25510870)
- [2,4,4'-trichlorobiphenyl co-treated with 2,5,2',5'-tetrachlorobiphenyl co-treated with 2,4,5,2',5'-pentachlorobiphenyl co-treated with 2,2',3',4,4',5-hexachlorobiphenyl co-treated with 2,4,5,2',4',5'-hexachlorobiphenyl co-treated with PCB 180] results in decreased expression of DRC3 mRNA (PMID 25510870)
- [2,4,4'-trichlorobiphenyl co-treated with 2,5,2',5'-tetrachlorobiphenyl co-treated with 2,4,5,2',5'-pentachlorobiphenyl co-treated with 2,2',3',4,4',5-hexachlorobiphenyl co-treated with 2,4,5,2',4',5'-hexachlorobiphenyl co-treated with PCB 180] results in increased expression of DSCAML1 mRNA (PMID 25510870)
- [2,4,4'-trichlorobiphenyl co-treated with 2,5,2',5'-tetrachlorobiphenyl co-treated with 2,4,5,2',5'-pentachlorobiphenyl co-treated with 2,2',3',4,4',5-hexachlorobiphenyl co-treated with 2,4,5,2',4',5'-hexachlorobiphenyl co-treated with PCB 180] results in increased expression of DSCC1 mRNA (PMID 25510870)
- [2,4,4'-trichlorobiphenyl co-treated with 2,5,2',5'-tetrachlorobiphenyl co-treated with 2,4,5,2',5'-pentachlorobiphenyl co-treated with 2,2',3',4,4',5-hexachlorobiphenyl co-treated with 2,4,5,2',4',5'-hexachlorobiphenyl co-treated with PCB 180] results in decreased expression of DTNA mRNA (PMID 25510870)
- [2,4,4'-trichlorobiphenyl co-treated with 2,5,2',5'-tetrachlorobiphenyl co-treated with 2,4,5,2',5'-pentachlorobiphenyl co-treated with 2,2',3',4,4',5-hexachlorobiphenyl co-treated with 2,4,5,2',4',5'-hexachlorobiphenyl co-treated with PCB 180] results in decreased expression of DTNB mRNA (PMID 25510870)
- [2,4,4'-trichlorobiphenyl co-treated with 2,5,2',5'-tetrachlorobiphenyl co-treated with 2,4,5,2',5'-pentachlorobiphenyl co-treated with 2,2',3',4,4',5-hexachlorobiphenyl co-treated with 2,4,5,2',4',5'-hexachlorobiphenyl co-treated with PCB 180] results in increased expression of DUSP14 mRNA (PMID 25510870)
- [2,4,4'-trichlorobiphenyl co-treated with 2,5,2',5'-tetrachlorobiphenyl co-treated with 2,4,5,2',5'-pentachlorobiphenyl co-treated with 2,2',3',4,4',5-hexachlorobiphenyl co-treated with 2,4,5,2',4',5'-hexachlorobiphenyl co-treated with PCB 180] results in decreased expression of DUSP19 mRNA (PMID 25510870)
- [2,4,4'-trichlorobiphenyl co-treated with 2,5,2',5'-tetrachlorobiphenyl co-treated with 2,4,5,2',5'-pentachlorobiphenyl co-treated with 2,2',3',4,4',5-hexachlorobiphenyl co-treated with 2,4,5,2',4',5'-hexachlorobiphenyl co-treated with PCB 180] results in decreased expression of DVL3 mRNA (PMID 25510870)
- [2,4,4'-trichlorobiphenyl co-treated with 2,5,2',5'-tetrachlorobiphenyl co-treated with 2,4,5,2',5'-pentachlorobiphenyl co-treated with 2,2',3',4,4',5-hexachlorobiphenyl co-treated with 2,4,5,2',4',5'-hexachlorobiphenyl co-treated with PCB 180] results in increased expression of DXERTD223E mRNA (PMID 25510870)
- [2,4,4'-trichlorobiphenyl co-treated with 2,5,2',5'-tetrachlorobiphenyl co-treated with 2,4,5,2',5'-pentachlorobiphenyl co-treated with 2,2',3',4,4',5-hexachlorobiphenyl co-treated with 2,4,5,2',4',5'-hexachlorobiphenyl co-treated with PCB 180] results in decreased expression of DYNLT1C mRNA (PMID 25510870)
- [2,4,4'-trichlorobiphenyl co-treated with 2,5,2',5'-tetrachlorobiphenyl co-treated with 2,4,5,2',5'-pentachlorobiphenyl co-treated with 2,2',3',4,4',5-hexachlorobiphenyl co-treated with 2,4,5,2',4',5'-hexachlorobiphenyl co-treated with PCB 180] results in increased expression of DYRK2 mRNA (PMID 25510870)
- [2,4,4'-trichlorobiphenyl co-treated with 2,5,2',5'-tetrachlorobiphenyl co-treated with 2,4,5,2',5'-pentachlorobiphenyl co-treated with 2,2',3',4,4',5-hexachlorobiphenyl co-treated with 2,4,5,2',4',5'-hexachlorobiphenyl co-treated with PCB 180] results in increased expression of E2F2 mRNA (PMID 25510870)
- [2,4,4'-trichlorobiphenyl co-treated with 2,5,2',5'-tetrachlorobiphenyl co-treated with 2,4,5,2',5'-pentachlorobiphenyl co-treated with 2,2',3',4,4',5-hexachlorobiphenyl co-treated with 2,4,5,2',4',5'-hexachlorobiphenyl co-treated with PCB 180] results in increased expression of E2F7 mRNA (PMID 25510870)
- [2,4,4'-trichlorobiphenyl co-treated with 2,5,2',5'-tetrachlorobiphenyl co-treated with 2,4,5,2',5'-pentachlorobiphenyl co-treated with 2,2',3',4,4',5-hexachlorobiphenyl co-treated with 2,4,5,2',4',5'-hexachlorobiphenyl co-treated with PCB 180] results in increased expression of E2F8 mRNA (PMID 25510870)
- [2,4,4'-trichlorobiphenyl co-treated with 2,5,2',5'-tetrachlorobiphenyl co-treated with 2,4,5,2',5'-pentachlorobiphenyl co-treated with 2,2',3',4,4',5-hexachlorobiphenyl co-treated with 2,4,5,2',4',5'-hexachlorobiphenyl co-treated with PCB 180] results in increased expression of EBF1 mRNA (PMID 25510870)
- [2,4,4'-trichlorobiphenyl co-treated with 2,5,2',5'-tetrachlorobiphenyl co-treated with 2,4,5,2',5'-pentachlorobiphenyl co-treated with 2,2',3',4,4',5-hexachlorobiphenyl co-treated with 2,4,5,2',4',5'-hexachlorobiphenyl co-treated with PCB 180] results in increased expression of EBF2 mRNA (PMID 25510870)
- [2,4,4'-trichlorobiphenyl co-treated with 2,5,2',5'-tetrachlorobiphenyl co-treated with 2,4,5,2',5'-pentachlorobiphenyl co-treated with 2,2',3',4,4',5-hexachlorobiphenyl co-treated with 2,4,5,2',4',5'-hexachlorobiphenyl co-treated with PCB 180] results in increased expression of EBF3 mRNA (PMID 25510870)
- [2,4,4'-trichlorobiphenyl co-treated with 2,5,2',5'-tetrachlorobiphenyl co-treated with 2,4,5,2',5'-pentachlorobiphenyl co-treated with 2,2',3',4,4',5-hexachlorobiphenyl co-treated with 2,4,5,2',4',5'-hexachlorobiphenyl co-treated with PCB 180] results in increased expression of ECT2 mRNA (PMID 25510870)
- [2,4,4'-trichlorobiphenyl co-treated with 2,5,2',5'-tetrachlorobiphenyl co-treated with 2,4,5,2',5'-pentachlorobiphenyl co-treated with 2,2',3',4,4',5-hexachlorobiphenyl co-treated with 2,4,5,2',4',5'-hexachlorobiphenyl co-treated with PCB 180] results in decreased expression of EEF2K mRNA (PMID 25510870)
- [2,4,4'-trichlorobiphenyl co-treated with 2,5,2',5'-tetrachlorobiphenyl co-treated with 2,4,5,2',5'-pentachlorobiphenyl co-treated with 2,2',3',4,4',5-hexachlorobiphenyl co-treated with 2,4,5,2',4',5'-hexachlorobiphenyl co-treated with PCB 180] results in increased expression of EFCAB11 mRNA (PMID 25510870)
- [2,4,4'-trichlorobiphenyl co-treated with 2,5,2',5'-tetrachlorobiphenyl co-treated with 2,4,5,2',5'-pentachlorobiphenyl co-treated with 2,2',3',4,4',5-hexachlorobiphenyl co-treated with 2,4,5,2',4',5'-hexachlorobiphenyl co-treated with PCB 180] results in decreased expression of EFNA3 mRNA (PMID 25510870)
- [2,4,4'-trichlorobiphenyl co-treated with 2,5,2',5'-tetrachlorobiphenyl co-treated with 2,4,5,2',5'-pentachlorobiphenyl co-treated with 2,2',3',4,4',5-hexachlorobiphenyl co-treated with 2,4,5,2',4',5'-hexachlorobiphenyl co-treated with PCB 180] results in increased expression of EGF mRNA (PMID 25510870)
- [2,4,4'-trichlorobiphenyl co-treated with 2,5,2',5'-tetrachlorobiphenyl co-treated with 2,4,5,2',5'-pentachlorobiphenyl co-treated with 2,2',3',4,4',5-hexachlorobiphenyl co-treated with 2,4,5,2',4',5'-hexachlorobiphenyl co-treated with PCB 180] results in increased expression of EIF4EBP3 mRNA (PMID 25510870)
- [2,4,4'-trichlorobiphenyl co-treated with 2,5,2',5'-tetrachlorobiphenyl co-treated with 2,4,5,2',5'-pentachlorobiphenyl co-treated with 2,2',3',4,4',5-hexachlorobiphenyl co-treated with 2,4,5,2',4',5'-hexachlorobiphenyl co-treated with PCB 180] results in increased expression of ELAVL2 mRNA (PMID 25510870)
- [2,4,4'-trichlorobiphenyl co-treated with 2,5,2',5'-tetrachlorobiphenyl co-treated with 2,4,5,2',5'-pentachlorobiphenyl co-treated with 2,2',3',4,4',5-hexachlorobiphenyl co-treated with 2,4,5,2',4',5'-hexachlorobiphenyl co-treated with PCB 180] results in decreased expression of ELF4 mRNA (PMID 25510870)
- [2,4,4'-trichlorobiphenyl co-treated with 2,5,2',5'-tetrachlorobiphenyl co-treated with 2,4,5,2',5'-pentachlorobiphenyl co-treated with 2,2',3',4,4',5-hexachlorobiphenyl co-treated with 2,4,5,2',4',5'-hexachlorobiphenyl co-treated with PCB 180] results in decreased expression of ELK4 mRNA (PMID 25510870)
- [2,4,4'-trichlorobiphenyl co-treated with 2,5,2',5'-tetrachlorobiphenyl co-treated with 2,4,5,2',5'-pentachlorobiphenyl co-treated with 2,2',3',4,4',5-hexachlorobiphenyl co-treated with 2,4,5,2',4',5'-hexachlorobiphenyl co-treated with PCB 180] results in increased expression of ELL3 mRNA (PMID 25510870)
- [2,4,4'-trichlorobiphenyl co-treated with 2,5,2',5'-tetrachlorobiphenyl co-treated with 2,4,5,2',5'-pentachlorobiphenyl co-treated with 2,2',3',4,4',5-hexachlorobiphenyl co-treated with 2,4,5,2',4',5'-hexachlorobiphenyl co-treated with PCB 180] results in decreased expression of ELMO3 mRNA (PMID 25510870)
- [2,4,4'-trichlorobiphenyl co-treated with 2,5,2',5'-tetrachlorobiphenyl co-treated with 2,4,5,2',5'-pentachlorobiphenyl co-treated with 2,2',3',4,4',5-hexachlorobiphenyl co-treated with 2,4,5,2',4',5'-hexachlorobiphenyl co-treated with PCB 180] results in increased expression of ENC1 mRNA (PMID 25510870)
- [2,4,4'-trichlorobiphenyl co-treated with 2,5,2',5'-tetrachlorobiphenyl co-treated with 2,4,5,2',5'-pentachlorobiphenyl co-treated with 2,2',3',4,4',5-hexachlorobiphenyl co-treated with 2,4,5,2',4',5'-hexachlorobiphenyl co-treated with PCB 180] results in decreased expression of ENO2 mRNA (PMID 25510870)
- [2,4,4'-trichlorobiphenyl co-treated with 2,5,2',5'-tetrachlorobiphenyl co-treated with 2,4,5,2',5'-pentachlorobiphenyl co-treated with 2,2',3',4,4',5-hexachlorobiphenyl co-treated with 2,4,5,2',4',5'-hexachlorobiphenyl co-treated with PCB 180] results in decreased expression of ENPP2 mRNA (PMID 25510870)
- [2,4,4'-trichlorobiphenyl co-treated with 2,5,2',5'-tetrachlorobiphenyl co-treated with 2,4,5,2',5'-pentachlorobiphenyl co-treated with 2,2',3',4,4',5-hexachlorobiphenyl co-treated with 2,4,5,2',4',5'-hexachlorobiphenyl co-treated with PCB 180] results in decreased expression of ENTPD4 mRNA (PMID 25510870)
- [2,4,4'-trichlorobiphenyl co-treated with 2,5,2',5'-tetrachlorobiphenyl co-treated with 2,4,5,2',5'-pentachlorobiphenyl co-treated with 2,2',3',4,4',5-hexachlorobiphenyl co-treated with 2,4,5,2',4',5'-hexachlorobiphenyl co-treated with PCB 180] results in increased expression of EOMES mRNA (PMID 25510870)
- [2,4,4'-trichlorobiphenyl co-treated with 2,5,2',5'-tetrachlorobiphenyl co-treated with 2,4,5,2',5'-pentachlorobiphenyl co-treated with 2,2',3',4,4',5-hexachlorobiphenyl co-treated with 2,4,5,2',4',5'-hexachlorobiphenyl co-treated with PCB 180] results in increased expression of EP400 mRNA (PMID 25510870)
- [2,4,4'-trichlorobiphenyl co-treated with 2,5,2',5'-tetrachlorobiphenyl co-treated with 2,4,5,2',5'-pentachlorobiphenyl co-treated with 2,2',3',4,4',5-hexachlorobiphenyl co-treated with 2,4,5,2',4',5'-hexachlorobiphenyl co-treated with PCB 180] results in decreased expression of EPB41L5 mRNA (PMID 25510870)
- [2,4,4'-trichlorobiphenyl co-treated with 2,5,2',5'-tetrachlorobiphenyl co-treated with 2,4,5,2',5'-pentachlorobiphenyl co-treated with 2,2',3',4,4',5-hexachlorobiphenyl co-treated with 2,4,5,2',4',5'-hexachlorobiphenyl co-treated with PCB 180] results in decreased expression of EPHA5 mRNA (PMID 25510870)
- [2,4,4'-trichlorobiphenyl co-treated with 2,5,2',5'-tetrachlorobiphenyl co-treated with 2,4,5,2',5'-pentachlorobiphenyl co-treated with 2,2',3',4,4',5-hexachlorobiphenyl co-treated with 2,4,5,2',4',5'-hexachlorobiphenyl co-treated with PCB 180] results in decreased expression of EPPIN mRNA (PMID 25510870)
- [2,4,4'-trichlorobiphenyl co-treated with 2,5,2',5'-tetrachlorobiphenyl co-treated with 2,4,5,2',5'-pentachlorobiphenyl co-treated with 2,2',3',4,4',5-hexachlorobiphenyl co-treated with 2,4,5,2',4',5'-hexachlorobiphenyl co-treated with PCB 180] results in decreased expression of EPS8L2 mRNA (PMID 25510870)
- [2,4,4'-trichlorobiphenyl co-treated with 2,5,2',5'-tetrachlorobiphenyl co-treated with 2,4,5,2',5'-pentachlorobiphenyl co-treated with 2,2',3',4,4',5-hexachlorobiphenyl co-treated with 2,4,5,2',4',5'-hexachlorobiphenyl co-treated with PCB 180] results in increased expression of ERCC6L mRNA (PMID 25510870)
- [2,4,4'-trichlorobiphenyl co-treated with 2,5,2',5'-tetrachlorobiphenyl co-treated with 2,4,5,2',5'-pentachlorobiphenyl co-treated with 2,2',3',4,4',5-hexachlorobiphenyl co-treated with 2,4,5,2',4',5'-hexachlorobiphenyl co-treated with PCB 180] results in increased expression of ERI1 mRNA (PMID 25510870)
- [2,4,4'-trichlorobiphenyl co-treated with 2,5,2',5'-tetrachlorobiphenyl co-treated with 2,4,5,2',5'-pentachlorobiphenyl co-treated with 2,2',3',4,4',5-hexachlorobiphenyl co-treated with 2,4,5,2',4',5'-hexachlorobiphenyl co-treated with PCB 180] results in decreased expression of ERI2 mRNA (PMID 25510870)
- [2,4,4'-trichlorobiphenyl co-treated with 2,5,2',5'-tetrachlorobiphenyl co-treated with 2,4,5,2',5'-pentachlorobiphenyl co-treated with 2,2',3',4,4',5-hexachlorobiphenyl co-treated with 2,4,5,2',4',5'-hexachlorobiphenyl co-treated with PCB 180] results in decreased expression of ESCO1 mRNA (PMID 25510870)
- [2,4,4'-trichlorobiphenyl co-treated with 2,5,2',5'-tetrachlorobiphenyl co-treated with 2,4,5,2',5'-pentachlorobiphenyl co-treated with 2,2',3',4,4',5-hexachlorobiphenyl co-treated with 2,4,5,2',4',5'-hexachlorobiphenyl co-treated with PCB 180] results in increased expression of ESCO2 mRNA (PMID 25510870)
- [2,4,4'-trichlorobiphenyl co-treated with 2,5,2',5'-tetrachlorobiphenyl co-treated with 2,4,5,2',5'-pentachlorobiphenyl co-treated with 2,2',3',4,4',5-hexachlorobiphenyl co-treated with 2,4,5,2',4',5'-hexachlorobiphenyl co-treated with PCB 180] results in increased expression of ESPL1 mRNA (PMID 25510870)
- [2,4,4'-trichlorobiphenyl co-treated with 2,5,2',5'-tetrachlorobiphenyl co-treated with 2,4,5,2',5'-pentachlorobiphenyl co-treated with 2,2',3',4,4',5-hexachlorobiphenyl co-treated with 2,4,5,2',4',5'-hexachlorobiphenyl co-treated with PCB 180] results in decreased expression of ESRRB mRNA (PMID 25510870)
- [2,4,4'-trichlorobiphenyl co-treated with 2,5,2',5'-tetrachlorobiphenyl co-treated with 2,4,5,2',5'-pentachlorobiphenyl co-treated with 2,2',3',4,4',5-hexachlorobiphenyl co-treated with 2,4,5,2',4',5'-hexachlorobiphenyl co-treated with PCB 180] results in decreased expression of ESYT3 mRNA (PMID 25510870)
- [2,4,4'-trichlorobiphenyl co-treated with 2,5,2',5'-tetrachlorobiphenyl co-treated with 2,4,5,2',5'-pentachlorobiphenyl co-treated with 2,2',3',4,4',5-hexachlorobiphenyl co-treated with 2,4,5,2',4',5'-hexachlorobiphenyl co-treated with PCB 180] results in decreased expression of ETNPPL mRNA (PMID 25510870)
- [2,4,4'-trichlorobiphenyl co-treated with 2,5,2',5'-tetrachlorobiphenyl co-treated with 2,4,5,2',5'-pentachlorobiphenyl co-treated with 2,2',3',4,4',5-hexachlorobiphenyl co-treated with 2,4,5,2',4',5'-hexachlorobiphenyl co-treated with PCB 180] results in decreased expression of ETV1 mRNA (PMID 25510870)
- [2,4,4'-trichlorobiphenyl co-treated with 2,5,2',5'-tetrachlorobiphenyl co-treated with 2,4,5,2',5'-pentachlorobiphenyl co-treated with 2,2',3',4,4',5-hexachlorobiphenyl co-treated with 2,4,5,2',4',5'-hexachlorobiphenyl co-treated with PCB 180] results in increased expression of EXO1 mRNA (PMID 25510870)
- [2,4,4'-trichlorobiphenyl co-treated with 2,5,2',5'-tetrachlorobiphenyl co-treated with 2,4,5,2',5'-pentachlorobiphenyl co-treated with 2,2',3',4,4',5-hexachlorobiphenyl co-treated with 2,4,5,2',4',5'-hexachlorobiphenyl co-treated with PCB 180] results in increased expression of EZH2 mRNA (PMID 25510870)
- [2,4,4'-trichlorobiphenyl co-treated with 2,5,2',5'-tetrachlorobiphenyl co-treated with 2,4,5,2',5'-pentachlorobiphenyl co-treated with 2,2',3',4,4',5-hexachlorobiphenyl co-treated with 2,4,5,2',4',5'-hexachlorobiphenyl co-treated with PCB 180] results in increased expression of F2R mRNA (PMID 25510870)
- 2,2',3',4,4',5-hexachlorobiphenyl promotes the reaction [[Dexamethasone co-treated with INS1 protein co-treated with 1-Methyl-3-isobutylxanthine] results in increased expression of FABP4 protein] (PMID 29704545)
- [2,4,4'-trichlorobiphenyl co-treated with 2,5,2',5'-tetrachlorobiphenyl co-treated with 2,4,5,2',5'-pentachlorobiphenyl co-treated with 2,2',3',4,4',5-hexachlorobiphenyl co-treated with 2,4,5,2',4',5'-hexachlorobiphenyl co-treated with PCB 180] results in decreased expression of FABP9 mRNA (PMID 25510870)
- [2,4,4'-trichlorobiphenyl co-treated with 2,5,2',5'-tetrachlorobiphenyl co-treated with 2,4,5,2',5'-pentachlorobiphenyl co-treated with 2,2',3',4,4',5-hexachlorobiphenyl co-treated with 2,4,5,2',4',5'-hexachlorobiphenyl co-treated with PCB 180] results in decreased expression of FAIM2 mRNA (PMID 25510870)
- [2,4,4'-trichlorobiphenyl co-treated with 2,5,2',5'-tetrachlorobiphenyl co-treated with 2,4,5,2',5'-pentachlorobiphenyl co-treated with 2,2',3',4,4',5-hexachlorobiphenyl co-treated with 2,4,5,2',4',5'-hexachlorobiphenyl co-treated with PCB 180] results in decreased expression of FAM13C mRNA (PMID 25510870)
- [2,4,4'-trichlorobiphenyl co-treated with 2,5,2',5'-tetrachlorobiphenyl co-treated with 2,4,5,2',5'-pentachlorobiphenyl co-treated with 2,2',3',4,4',5-hexachlorobiphenyl co-treated with 2,4,5,2',4',5'-hexachlorobiphenyl co-treated with PCB 180] results in decreased expression of FAM217B mRNA (PMID 25510870)
- [2,4,4'-trichlorobiphenyl co-treated with 2,5,2',5'-tetrachlorobiphenyl co-treated with 2,4,5,2',5'-pentachlorobiphenyl co-treated with 2,2',3',4,4',5-hexachlorobiphenyl co-treated with 2,4,5,2',4',5'-hexachlorobiphenyl co-treated with PCB 180] results in decreased expression of FAM43B mRNA (PMID 25510870)
- [2,4,4'-trichlorobiphenyl co-treated with 2,5,2',5'-tetrachlorobiphenyl co-treated with 2,4,5,2',5'-pentachlorobiphenyl co-treated with 2,2',3',4,4',5-hexachlorobiphenyl co-treated with 2,4,5,2',4',5'-hexachlorobiphenyl co-treated with PCB 180] results in increased expression of FAM53B mRNA (PMID 25510870)
- [2,4,4'-trichlorobiphenyl co-treated with 2,5,2',5'-tetrachlorobiphenyl co-treated with 2,4,5,2',5'-pentachlorobiphenyl co-treated with 2,2',3',4,4',5-hexachlorobiphenyl co-treated with 2,4,5,2',4',5'-hexachlorobiphenyl co-treated with PCB 180] results in increased expression of FANCA mRNA (PMID 25510870)
- [2,4,4'-trichlorobiphenyl co-treated with 2,5,2',5'-tetrachlorobiphenyl co-treated with 2,4,5,2',5'-pentachlorobiphenyl co-treated with 2,2',3',4,4',5-hexachlorobiphenyl co-treated with 2,4,5,2',4',5'-hexachlorobiphenyl co-treated with PCB 180] results in increased expression of FANCD2 mRNA (PMID 25510870)
- [2,4,4'-trichlorobiphenyl co-treated with 2,5,2',5'-tetrachlorobiphenyl co-treated with 2,4,5,2',5'-pentachlorobiphenyl co-treated with 2,2',3',4,4',5-hexachlorobiphenyl co-treated with 2,4,5,2',4',5'-hexachlorobiphenyl co-treated with PCB 180] results in increased expression of FANCI mRNA (PMID 25510870)
- [2,4,4'-trichlorobiphenyl co-treated with 2,5,2',5'-tetrachlorobiphenyl co-treated with 2,4,5,2',5'-pentachlorobiphenyl co-treated with 2,2',3',4,4',5-hexachlorobiphenyl co-treated with 2,4,5,2',4',5'-hexachlorobiphenyl co-treated with PCB 180] results in increased expression of FARSA mRNA (PMID 25510870)
- [2,4,4'-trichlorobiphenyl co-treated with 2,5,2',5'-tetrachlorobiphenyl co-treated with 2,4,5,2',5'-pentachlorobiphenyl co-treated with 2,2',3',4,4',5-hexachlorobiphenyl co-treated with 2,4,5,2',4',5'-hexachlorobiphenyl co-treated with PCB 180] results in increased expression of FASTKD2 mRNA (PMID 25510870)
- [2,4,4'-trichlorobiphenyl co-treated with 2,5,2',5'-tetrachlorobiphenyl co-treated with 2,4,5,2',5'-pentachlorobiphenyl co-treated with 2,2',3',4,4',5-hexachlorobiphenyl co-treated with 2,4,5,2',4',5'-hexachlorobiphenyl co-treated with PCB 180] results in decreased expression of FAT2 mRNA (PMID 25510870)
- [2,4,4'-trichlorobiphenyl co-treated with 2,5,2',5'-tetrachlorobiphenyl co-treated with 2,4,5,2',5'-pentachlorobiphenyl co-treated with 2,2',3',4,4',5-hexachlorobiphenyl co-treated with 2,4,5,2',4',5'-hexachlorobiphenyl co-treated with PCB 180] results in increased expression of FAT3 mRNA (PMID 25510870)
- [2,4,4'-trichlorobiphenyl co-treated with 2,5,2',5'-tetrachlorobiphenyl co-treated with 2,4,5,2',5'-pentachlorobiphenyl co-treated with 2,2',3',4,4',5-hexachlorobiphenyl co-treated with 2,4,5,2',4',5'-hexachlorobiphenyl co-treated with PCB 180] results in increased expression of FBXO5 mRNA (PMID 25510870)
